Text mining of the figure suggests these Homo sapiens genes: CXCL12, CXCR4, NLRP1

Caption: Schematic summary. Rh-CXCL-12 attenuates neuronal pyroptosis via the CXCR4/NLRP1 signaling pathway in a rat model of SAH.
Paper: Rh-CXCL-12 Attenuates Neuronal Pyroptosis after Subarachnoid Hemorrhage in Rats via Regulating the CXCR4/NLRP1 Pathway. Ran Gu, et al. Oxid Med Cell Longev. 2021;2021:6966394. PMC8595028, F1
Pathway figure: Rh-CXCL-12 Attenuates Neuronal Pyroptosis after Subarachnoid Hemorrhage in Rats via Regulating the CXCR4/NLRP1 Pathway
